Oleanolic Acid
Mus musculus, Comparative Toxicogenomics Database, MeSH D009828

Oleanolic Acid results in decreased expression of mRNA:
- Abcb11, Cyp1a2, Cyp27a1, Cyp2b10, Cyp4a10, Cyp7a1, Cyp7b1, Cyp8b1, Nr1h4, Nr1i3, Ppara, Slc10a1, Slc51a, Slco1a1, Slco1a4 (PMID 23948738)
- Cyp2e1, Cyp2f2, Cyp2j5 (PMID 18706400)
- Nr0b2, Sirt1 (PMID 37028458)
- Nr0b2, Smad7 (PMID 39984133)
- Abcc2 (PMID 36846903)

Oleanolic Acid results in increased expression of mRNA:
- Ccnd1, Gclc, Gclm, Gpx1, Hmox1, Hspa1b, Myc, Nfe2l2, Nqo1, Pcna, Ptgs2, Sod1, Stat3, Tnf, Tnfrsf1b (PMID 18706400)
- Mgst1, Smad3, Tgfb1 (PMID 39984133)
- Abcg2, Slc51b (PMID 23948738)
- Mt1, Mt2 (PMID 17637929)

Oleanolic Acid results in increased expression of protein:
- Ccnd1, Ccne1, Cyp3a11, Gstm2, Pcna, Ugt1a1 (PMID 38513930)
- Akp3, Got1 (PMID 39030772)
- Cxcl2, Gclc (PMID 25280775)
- Nfe2l2, Slc51b (PMID 23948738)
- Gpt (PMID 36846903)
- Lep (PMID 20188082)
- Nqo1 (PMID 19283895)

Oleanolic Acid results in decreased expression of protein:
- Abcb11, Cyp7a1, Cyp8b1, Slc10a1, Slco1b2 (PMID 23948738)
- Cdkn1b, Foxo1, Rbl2 (PMID 38513930)
- Abcc2, Nr1h4 (PMID 36846903)
- Ocln, Tjp1 (PMID 39030772)
- Ghrl (PMID 20188082)
- Sirt1 (PMID 37028458)

Oleanolic Acid results in increased activity of protein:
- Nfe2l2, Nqo1 (PMID 19283895)
- Alpl (PMID 39984133)
- Gpt (PMID 37028458)

Oleanolic Acid results in increased phosphorylation of protein:
- Mapk1, Mapk3, Stk11 (PMID 36846903)

Oleanolic Acid affects the localization of protein:
- Nfe2l2 (PMID 19283895)
- Nr1i2 (PMID 38513930)

Interactions in context:
- dorsomorphin inhibits the reaction [Oleanolic Acid results in decreased expression of ABCB11 mRNA] (PMID 36846903)
- dorsomorphin inhibits the reaction [Oleanolic Acid results in decreased expression of ABCB11 protein] (PMID 36846903)
- GW 4064 inhibits the reaction [Oleanolic Acid results in decreased expression of ABCB11 mRNA] (PMID 37028458, 39030772)
- GW 4064 inhibits the reaction [Oleanolic Acid results in decreased expression of ABCB11 protein] (PMID 37028458)
- HNF1A protein affects the reaction [SRT1720 inhibits the reaction [Oleanolic Acid results in decreased expression of ABCB11 protein]] (PMID 37028458)
- NR1H4 protein inhibits the reaction [Oleanolic Acid results in decreased expression of ABCB11 mRNA] (PMID 39030772)
- pregna-4,17-diene-3,16-dione promotes the reaction [Oleanolic Acid results in decreased expression of ABCB11 mRNA] (PMID 39030772)
- PRKAA1 protein affects the reaction [Oleanolic Acid results in decreased expression of ABCB11 mRNA] (PMID 36846903)
- SRT1720 inhibits the reaction [Oleanolic Acid results in decreased expression of ABCB11 mRNA] (PMID 37028458)
- SRT1720 inhibits the reaction [Oleanolic Acid results in decreased expression of ABCB11 protein] (PMID 37028458)
- U 0126 inhibits the reaction [Oleanolic Acid results in decreased expression of ABCB11 mRNA] (PMID 36846903)
- dorsomorphin inhibits the reaction [Oleanolic Acid results in decreased expression of ABCC2 mRNA] (PMID 36846903)
- dorsomorphin inhibits the reaction [Oleanolic Acid results in decreased expression of ABCC2 protein] (PMID 36846903)
- GW 4064 inhibits the reaction [Oleanolic Acid results in decreased expression of ABCC2 mRNA] (PMID 37028458, 39030772)
- GW 4064 inhibits the reaction [Oleanolic Acid results in decreased expression of ABCC2 protein] (PMID 37028458)
- HNF1A protein affects the reaction [SRT1720 inhibits the reaction [Oleanolic Acid results in decreased expression of ABCC2 protein]] (PMID 37028458)
- NR1H4 protein inhibits the reaction [Oleanolic Acid results in decreased expression of ABCC2 mRNA] (PMID 39030772)
- pregna-4,17-diene-3,16-dione promotes the reaction [Oleanolic Acid results in decreased expression of ABCC2 mRNA] (PMID 39030772)
- PRKAA1 protein affects the reaction [Oleanolic Acid results in decreased expression of ABCC2 mRNA] (PMID 36846903)
- SRT1720 inhibits the reaction [Oleanolic Acid results in decreased expression of ABCC2 mRNA] (PMID 37028458)
- SRT1720 inhibits the reaction [Oleanolic Acid results in decreased expression of ABCC2 protein] (PMID 37028458)
- U 0126 inhibits the reaction [Oleanolic Acid results in decreased expression of ABCC2 mRNA] (PMID 36846903)
- Oleanolic Acid analog inhibits the reaction [Carbon Tetrachloride results in increased expression of ACTA2 mRNA] (PMID 17922224)
- GW 4064 inhibits the reaction [Oleanolic Acid results in increased expression of AKP3 protein] (PMID 39030772)
- sulfanitran inhibits the reaction [Oleanolic Acid results in increased expression of AKP3 protein] (PMID 39030772)
- verlukast promotes the reaction [Oleanolic Acid results in increased expression of AKP3 protein] (PMID 39030772)
- [protosappanin A co-treated with Oleanolic Acid] inhibits the reaction [IGF1 protein results in increased phosphorylation of AKT1 protein] (PMID 31441181)
- Oleanolic Acid inhibits the reaction [Cisplatin results in increased expression of ATG5 protein] (PMID 31306688)
- Oleanolic Acid inhibits the reaction [Cisplatin results in increased cleavage of CASP3 protein] (PMID 31306688)
- Oleanolic Acid inhibits the reaction [Cisplatin results in increased cleavage of CASP9 protein] (PMID 31306688)
- Oleanolic Acid inhibits the reaction [Paraquat results in increased activity of CAT protein] (PMID 21801858)
- [Oleanolic Acid affects the localization of NR1I2 protein] which results in increased expression of CCND1 protein (PMID 38513930)
- [Oleanolic Acid affects the localization of NR1I2 protein] which results in increased expression of CCNE1 protein (PMID 38513930)
- Oleanolic Acid inhibits the reaction [Cisplatin results in increased expression of CDKN1A protein] (PMID 31306688)
- [Oleanolic Acid affects the localization of NR1I2 protein] which results in decreased expression of CDKN1B protein (PMID 38513930)
- Oleanolic Acid inhibits the reaction [Phalloidine results in increased expression of CXCL1 mRNA] (PMID 25280775)
- Oleanolic Acid inhibits the reaction [Phalloidine results in increased expression of CXCL2 mRNA] (PMID 25280775)
- Oleanolic Acid inhibits the reaction [Tetradecanoylphorbol Acetate results in increased expression of CXCL2 mRNA] (PMID 26513295)
- Oleanolic Acid inhibits the reaction [Carbon Tetrachloride results in increased expression of and results in increased activity of CYP2E1 protein] (PMID 10355542)
- [Oleanolic Acid affects the localization of NR1I2 protein] which results in increased expression of CYP3A11 protein (PMID 38513930)
- GW 4064 inhibits the reaction [Oleanolic Acid results in decreased expression of CYP7A1 mRNA] (PMID 37028458)
- GW 4064 inhibits the reaction [Oleanolic Acid results in decreased expression of CYP7A1 protein] (PMID 37028458)
- HNF1A protein affects the reaction [SRT1720 inhibits the reaction [Oleanolic Acid results in decreased expression of CYP7A1 protein]] (PMID 37028458)
- NR1H4 protein inhibits the reaction [Oleanolic Acid results in decreased expression of CYP7A1 mRNA] (PMID 39030772)
- SRT1720 inhibits the reaction [Oleanolic Acid results in decreased expression of CYP7A1 mRNA] (PMID 37028458)
- GW 4064 inhibits the reaction [Oleanolic Acid results in decreased expression of CYP8B1 mRNA] (PMID 37028458)
- GW 4064 inhibits the reaction [Oleanolic Acid results in decreased expression of CYP8B1 protein] (PMID 37028458)
- HNF1A protein affects the reaction [SRT1720 inhibits the reaction [Oleanolic Acid results in decreased expression of CYP8B1 protein]] (PMID 37028458)
- SRT1720 inhibits the reaction [Oleanolic Acid results in decreased expression of CYP8B1 mRNA] (PMID 37028458)
- Oleanolic Acid inhibits the reaction [Phalloidine results in increased expression of DDIT3 mRNA] (PMID 25280775)
- [Oleanolic Acid affects the localization of NR1I2 protein] which results in decreased expression of FOXO1 protein (PMID 38513930)
- Oleanolic Acid inhibits the reaction [Phalloidine results in increased expression of GADD45A mRNA] (PMID 25280775)
- 1-(6-((3-methoxyestra-1,3,5(10)-trien-17-yl)amino)hexyl)-1H-pyrrole-2,5-dione inhibits the reaction [[[Oleanolic Acid binds to and results in increased activity of GPBAR1 protein] which results in increased activity of GNAS protein] which results in increased hydrolysis of Phosphatidylinositols] (PMID 23022524)
- 4,4,',4'',4'''-(carbonylbis(imino-5,1,3-benzenetriylbis(carbonylimino)))tetrakis(benzene-1,3-disulfonate) inhibits the reaction [[[Oleanolic Acid binds to and results in increased activity of GPBAR1 protein] which results in increased activity of GNAS protein] which results in increased hydrolysis of Phosphatidylinositols] (PMID 23022524)
- [Oleanolic Acid binds to and results in increased activity of GPBAR1 protein] which results in increased activity of GNAS protein (PMID 23022524)
- [[Oleanolic Acid binds to and results in increased activity of GPBAR1 protein] which results in increased activity of GNAS protein] which results in increased abundance of Calcium (PMID 23022524)
- [[Oleanolic Acid binds to and results in increased activity of GPBAR1 protein] which results in increased activity of GNAS protein] which results in increased abundance of Cyclic AMP (PMID 23022524)
- [[Oleanolic Acid binds to and results in increased activity of GPBAR1 protein] which results in increased activity of GNAS protein] which results in increased hydrolysis of Phosphatidylinositols (PMID 23022524)
- GW 4064 inhibits the reaction [Oleanolic Acid results in increased expression of GOT1 protein] (PMID 39030772)
- sulfanitran inhibits the reaction [Oleanolic Acid results in increased expression of GOT1 protein] (PMID 39030772)
- verlukast promotes the reaction [Oleanolic Acid results in increased expression of GOT1 protein] (PMID 39030772)
- GPBAR1 protein results in increased susceptibility to Oleanolic Acid (PMID 23041323)
- Oleanolic Acid binds to and results in increased activity of GPBAR1 protein (PMID 23022524, 23041323)
- dorsomorphin inhibits the reaction [Oleanolic Acid results in increased expression of GPT protein] (PMID 36846903)
- GW 4064 inhibits the reaction [Oleanolic Acid results in increased activity of GPT protein] (PMID 37028458)
- GW 4064 inhibits the reaction [Oleanolic Acid results in increased expression of GPT protein] (PMID 39030772)
- Oleanolic Acid inhibits the reaction [Carbon Tetrachloride results in increased activity of GPT protein] (PMID 10355542, 15720792)
- SRT1720 inhibits the reaction [Oleanolic Acid results in increased activity of GPT protein] (PMID 37028458)
- sulfanitran inhibits the reaction [Oleanolic Acid results in increased expression of GPT protein] (PMID 39030772)
- verlukast promotes the reaction [Oleanolic Acid results in increased expression of GPT protein] (PMID 39030772)
- [Oleanolic Acid affects the localization of NR1I2 protein] which results in increased expression of GSTM2 protein (PMID 38513930)
- Oleanolic Acid inhibits the reaction [Phalloidine results in increased expression of HMOX1 mRNA] (PMID 25280775)
- HNF1A protein affects the reaction [SRT1720 inhibits the reaction [Oleanolic Acid results in decreased expression of NR1H4 protein]] (PMID 37028458)
- Oleanolic Acid inhibits the reaction [Paraquat results in increased expression of IFNG mRNA] (PMID 21801858)
- [protosappanin A co-treated with Oleanolic Acid] inhibits the reaction [IGF1 protein results in increased phosphorylation of MTOR protein] (PMID 31441181)
- Oleanolic Acid inhibits the reaction [Tetradecanoylphorbol Acetate results in increased expression of IL22 mRNA] (PMID 26513295)
- Oleanolic Acid inhibits the reaction [Paraquat results in increased expression of IL6 mRNA] (PMID 21801858)
- Oleanolic Acid inhibits the reaction [Cisplatin results in increased expression of MAP1LC3B protein] (PMID 31306688)
- Oleanolic Acid inhibits the reaction [Cisplatin results in increased phosphorylation of MAPK1 protein] (PMID 31306688)
- U 0126 inhibits the reaction [Oleanolic Acid results in increased phosphorylation of MAPK1 protein] (PMID 36846903)
- Oleanolic Acid inhibits the reaction [Cisplatin results in increased phosphorylation of MAPK3 protein] (PMID 31306688)
- U 0126 inhibits the reaction [Oleanolic Acid results in increased phosphorylation of MAPK3 protein] (PMID 36846903)
- Oleanolic Acid inhibits the reaction [Paraquat results in increased expression of MIF mRNA] (PMID 21801858)
- Oleanolic Acid promotes the reaction [Phalloidine results in increased expression of MT1 mRNA] (PMID 25280775)
- NFE2L2 protein affects the reaction [Oleanolic Acid results in increased activity of NQO1 protein] (PMID 19283895)
- NFE2L2 protein affects the reaction [Oleanolic Acid results in increased expression of NQO1 protein] (PMID 19283895)
- Oleanolic Acid promotes the reaction [Phalloidine results in increased expression of NFE2L2 mRNA] (PMID 25280775)
- Phalloidine promotes the reaction [Oleanolic Acid results in increased expression of NFE2L2 mRNA] (PMID 25280775)
- Phalloidine promotes the reaction [Oleanolic Acid results in increased expression of NQO1 mRNA] (PMID 25280775)
- GW 4064 inhibits the reaction [Oleanolic Acid results in decreased expression of NR0B2 mRNA] (PMID 37028458)
- SRT1720 inhibits the reaction [Oleanolic Acid results in decreased expression of NR0B2 mRNA] (PMID 37028458)
- dorsomorphin inhibits the reaction [Oleanolic Acid results in decreased expression of NR1H4 mRNA] (PMID 36846903)
- dorsomorphin inhibits the reaction [Oleanolic Acid results in decreased expression of NR1H4 protein] (PMID 36846903)
- GW 4064 inhibits the reaction [Oleanolic Acid results in decreased expression of NR1H4 mRNA] (PMID 37028458)
- GW 4064 inhibits the reaction [Oleanolic Acid results in decreased expression of NR1H4 protein] (PMID 37028458)
- PRKAA1 protein affects the reaction [Oleanolic Acid results in decreased expression of NR1H4 mRNA] (PMID 36846903)
- PRKAA1 protein affects the reaction [Oleanolic Acid results in decreased expression of NR1H4 protein] (PMID 36846903)
- SRT1720 inhibits the reaction [Oleanolic Acid results in decreased expression of NR1H4 mRNA] (PMID 37028458)
- SRT1720 inhibits the reaction [Oleanolic Acid results in decreased expression of NR1H4 protein] (PMID 37028458)
- U 0126 inhibits the reaction [Oleanolic Acid results in decreased expression of NR1H4 mRNA] (PMID 36846903)
- [Oleanolic Acid affects the localization of NR1I2 protein] which results in decreased expression of RBL2 protein (PMID 38513930)
- [Oleanolic Acid affects the localization of NR1I2 protein] which results in increased expression of PCNA protein (PMID 38513930)
- [Oleanolic Acid affects the localization of NR1I2 protein] which results in increased expression of UGT1A1 protein (PMID 38513930)
- Oleanolic Acid inhibits the reaction [Cisplatin results in increased cleavage of PARP1 protein] (PMID 31306688)
- Oleanolic Acid inhibits the reaction [Tetradecanoylphorbol Acetate results in increased expression of PTGS2 mRNA] (PMID 26513295)
- Oleanolic Acid inhibits the reaction [Tetradecanoylphorbol Acetate results in increased expression of PTGS2 protein] (PMID 26513295)
- GW 4064 inhibits the reaction [Oleanolic Acid results in decreased expression of SIRT1 protein] (PMID 37028458)
- SRT1720 inhibits the reaction [Oleanolic Acid results in decreased expression of SIRT1 protein] (PMID 37028458)
- Oleanolic Acid inhibits the reaction [Phalloidine results in increased expression of SLCO1B2 mRNA] (PMID 25280775)
- Oleanolic Acid inhibits the reaction [Cisplatin results in increased phosphorylation of STAT3 protein] (PMID 31306688)
- U 0126 inhibits the reaction [Oleanolic Acid results in increased phosphorylation of STK11 protein] (PMID 36846903)
- Oleanolic Acid inhibits the reaction [Paraquat results in increased expression of TGFB1 mRNA] (PMID 21801858)
- Oleanolic Acid analog inhibits the reaction [Carbon Tetrachloride results in increased expression of TIMP1 mRNA] (PMID 17922224)
- Oleanolic Acid inhibits the reaction [Cisplatin results in increased expression of TNF protein] (PMID 31306688)
- Oleanolic Acid inhibits the reaction [Paraquat results in increased expression of TNF mRNA] (PMID 21801858)

Effects on cell and tissue processes:
- GW 4064 inhibits the reaction [Oleanolic Acid results in increased alkaline phosphatase activity], in Serum (PMID 37028458)
- Oleanolic Acid results in increased alkaline phosphatase activity, in Serum (PMID 37028458)
- SRT1720 inhibits the reaction [Oleanolic Acid results in increased alkaline phosphatase activity], in Serum (PMID 37028458)
- dorsomorphin inhibits the reaction [Oleanolic Acid results in increased AMP-activated protein kinase activity], in Liver (PMID 36846903)
- dorsomorphin inhibits the reaction [Oleanolic Acid results in increased AMP-activated protein kinase activity], in Hepatocytes, Cells, Cultured (PMID 36846903)
- Oleanolic Acid results in increased AMP-activated protein kinase activity, in Liver (PMID 36846903)
- Oleanolic Acid results in increased AMP-activated protein kinase activity, in Hepatocytes, Cells, Cultured (PMID 36846903)
- Oleanolic Acid results in increased AMP-activated protein kinase activity, in Hepatocytes, Cell Line (PMID 36846903)
- PRKAA1 protein affects the reaction [Oleanolic Acid results in increased AMP-activated protein kinase activity], in Hepatocytes, Cell Line (PMID 36846903)
- U 0126 inhibits the reaction [Oleanolic Acid results in increased AMP-activated protein kinase activity], in Hepatocytes, Cells, Cultured (PMID 36846903)
- [protosappanin A co-treated with Oleanolic Acid] inhibits the reaction [IGF1 protein results in increased apoptotic process], in Podocytes, Cell Line, Transformed (PMID 31441181)
- GW 4064 inhibits the reaction [[Oleanolic Acid affects bile acid metabolic process] which results in increased abundance of Bile Acids and Salts], in Serum (PMID 37028458)
- Oleanolic Acid affects bile acid metabolic process, in Serum (PMID 37028458)
- [Oleanolic Acid affects bile acid metabolic process] which results in increased abundance of Bile Acids and Salts, in Serum (PMID 37028458)
- Oleanolic Acid results in decreased cell cycle phase transition, in Skin, Fibroblasts, Cell Line, Tumor (PMID 28868958)
- Oleanolic Acid inhibits the reaction [Tetradecanoylphorbol Acetate results in increased cell population proliferation], in Epidermis (PMID 26513295)
- Oleanolic Acid affects the reaction [Paraquat affects glutathione metabolic process], in Lung (PMID 21801858)
- Oleanolic Acid inhibits the reaction [Paraquat results in decreased glutathione peroxidase activity], in Lung (PMID 21801858)
- GW 4064 inhibits the reaction [Oleanolic Acid results in increased L-aspartate:2-oxoglutarate aminotransferase activity], in Serum (PMID 37028458)
- Oleanolic Acid results in increased L-aspartate:2-oxoglutarate aminotransferase activity, in Serum (PMID 37028458)
- SRT1720 inhibits the reaction [Oleanolic Acid results in increased L-aspartate:2-oxoglutarate aminotransferase activity], in Serum (PMID 37028458)
- dorsomorphin inhibits the reaction [Oleanolic Acid results in increased leukocyte migration involved in inflammatory response], in Liver (PMID 36846903)
- Oleanolic Acid inhibits the reaction [Tetradecanoylphorbol Acetate results in increased leukocyte migration involved in inflammatory response], in Dermis, T-Lymphocytes (PMID 26513295)
- Oleanolic Acid results in increased leukocyte migration involved in inflammatory response, in Liver (PMID 36846903)
- Oleanolic Acid inhibits the reaction [Cisplatin results in increased lipid catabolic process], in Kidney (PMID 31306688)
- Oleanolic Acid inhibits the reaction [[Cisplatin results in increased lipid catabolic process] which results in increased abundance of 4-hydroxy-2-nonenal], in Kidney (PMID 31306688)
- Oleanolic Acid results in increased liver regeneration, in Liver (PMID 38513930)
- Oleanolic Acid analog results in decreased mercury ion transport, in Cerebrum (PMID 30776458)
- Oleanolic Acid analog results in decreased mercury ion transport, in Cerebellum (PMID 30776458)
- Oleanolic Acid analog results in decreased mercury ion transport, in Liver (PMID 30776458)
- Oleanolic Acid analog results in decreased mercury ion transport, in Kidney (PMID 30776458)
- Oleanolic Acid analog results in decreased mercury ion transport, in Spleen (PMID 30776458)
- dorsomorphin inhibits the reaction [Oleanolic Acid results in increased necrotic cell death], in Liver (PMID 36846903)
- Oleanolic Acid results in increased necrotic cell death, in Liver (PMID 36846903)
- ABCB11 protein inhibits the reaction [Oleanolic Acid results in increased negative regulation of bile acid secretion], in Blood, Serum (PMID 39030772)
- ABCC2 protein inhibits the reaction [Oleanolic Acid results in increased negative regulation of bile acid secretion], in Blood, Serum (PMID 39030772)
- Oleanolic Acid results in increased negative regulation of bile acid secretion, in Blood, Serum (PMID 39030772)
- verlukast promotes the reaction [Oleanolic Acid results in increased negative regulation of bile acid secretion], in Blood, Serum (PMID 39030772)
- Oleanolic Acid inhibits the reaction [[Paraquat affects nitric oxide metabolic process] which results in increased abundance of Nitrites], in Lung (PMID 21801858)
- GW 4064 inhibits the reaction [Oleanolic Acid results in increased positive regulation of bile acid secretion], in Blood, Serum (PMID 39030772)
- Oleanolic Acid results in increased positive regulation of hepatocyte proliferation, in Liver (PMID 38513930)
- Oleanolic Acid results in increased positive regulation of necrotic cell death, in Liver, Hepatocytes (PMID 39984133)
- Oleanolic Acid results in increased positive regulation of tight junction disassembly, in Blood, Serum (PMID 39030772)
- Oleanolic Acid inhibits the reaction [[Paraquat affects reactive oxygen species metabolic process] which results in increased abundance of Reactive Oxygen Species], in Lung (PMID 21801858)
- Oleanolic Acid inhibits the reaction [Cisplatin results in decreased superoxide dismutase activity], in Kidney (PMID 31306688)
